Insulin-like growth factor receptor signaling pathway 4 (Mouse)
Organism: Mus musculus
Type: Gene Ontology causal activity model
Sourced from:gomodel:R-HSA-2404192, gomodel:R-HSA-2428928, gomodel:R-HSA-109704, gomodel:R-HSA-165158
Gene products: Akt1, Igf1r, Igf2, Irs1, Pdpk1, Pik3ca, Pik3r1

Activities:
1. receptor ligand activity, enabled by Igf2 [direct assay: PMID 29348399]
   part of: insulin-like growth factor receptor signaling pathway [PMID 29348399]
   directly positively regulates (+) step 2 (Igf1r insulin-like growth factor receptor activity)
2. insulin-like growth factor receptor activity, enabled by Igf1r [genetic interaction: PMID 33567274]
   part of: insulin-like growth factor receptor signaling pathway [PMID 29348399]
   directly positively regulates (+) step 3 (Igf1r protein tyrosine kinase activity)
3. protein tyrosine kinase activity, enabled by Igf1r [direct assay: PMID 7799946]
   part of: insulin-like growth factor receptor signaling pathway [PMID 8776723]
   directly positively regulates (+) step 4 (Irs1 transmembrane receptor protein tyrosine kinase adaptor activity) [sequence orthology: PMID 8776723]
4. transmembrane receptor protein tyrosine kinase adaptor activity, enabled by Irs1 [sequence orthology: PMID 8776723]
   part of: insulin-like growth factor receptor signaling pathway [PMID 7969452]
   directly positively regulates (+) step 5 (Pik3r1 kinase activator activity)
5. kinase activator activity, enabled by Pik3r1 [sequence orthology: PMID 7504175]
   part of: insulin-like growth factor receptor signaling pathway [PMID 33567274]
   directly positively regulates (+) step 6 (Pik3ca 1-phosphatidylinositol-3-kinase activity)
6. 1-phosphatidylinositol-3-kinase activity, enabled by Pik3ca [mutant phenotype: PMID 26872540]
   part of: insulin-like growth factor receptor signaling pathway [PMID 26872540]
   directly positively regulates (+) step 7 (Pdpk1 3-phosphoinositide-dependent protein kinase activity)
7. 3-phosphoinositide-dependent protein kinase activity, enabled by Pdpk1 [direct assay: PMID 10075713]
   part of: insulin-like growth factor receptor signaling pathway [PMID 33567274]
   directly positively regulates (+) step 8 (Akt1 protein serine kinase activity)
8. protein serine kinase activity, enabled by Akt1
   part of: insulin-like growth factor receptor signaling pathway [PMID 29348399]